Dyrk3 (MGI:MGI:1330300)
GO-CAM causal activity model. Organism: Mus musculus.

Annotated activities:
- Dyrk3 acts causally upstream of or within peptidyl-tyrosine phosphorylation [sequence orthology: PMID 9748265]
- Dyrk3 has protein tyrosine kinase activity [sequence orthology: PMID 9748265]